Ortholog: KSHV interleukin 6
KEGG ortholog K21670
Symbol: vIL6, K2

Pathways:
* Viral protein interaction with cytokine and cytokine receptor (map04061)
* Kaposi sarcoma-associated herpesvirus infection (map05167)
* Viral carcinogenesis (map05203)

Networks:
* Kaposi sarcoma-associated herpesvirus (KSHV) (nt06164)
* JAK-STAT signaling (cancer) (nt06219)
* JAK-STAT signaling (nt06518)
* KSHV vIL-6 to Jak-STAT signaling pathway (N00181)

Functional classification:
* KEGG Orthology (KO) > Brite Hierarchies > Viral protein families > Viral proteins
* Viral proteins > dsDNA viruses > Kaposi's sarcoma-associated herpesvirus (Human herpesvirus 8)
* Viral network perturbations [br03223.html] > Cytokine-cytokine receptor interaction

References:
* Neipel F et al. Human herpesvirus 8 encodes a homolog of interleukin-6. J Virol 71:839-42 (1997) PMID:8985427
